BCR-ABL/GRB2/GAB2/SOS1 complex

Organism: Homo sapiens

Regulation:
BCR-ABL/GRB2/GAB2/SOS1 complex activates (+) Ras
BCR-ABL/GRB2/GAB2/SOS1 complex activates (+) BCR-ABL/CRK/CRKL/CBL/PI3K complex
BCR-ABL/GRB2/GAB2/SOS1 complex activates (+) STAT5A homodimer complex
BCR-ABL/GRB2/GAB2/SOS1 complex activates (+) Tyrosine-protein kinase JAK2

Subunits:
Bcr-abl1 fusion protein (BCR-ABL1, UniProt A8E194). Bcr-abl1 fusion protein is a cytoplasm-targeted constitutively active tyrosine kinase that causes uninhibited cell proliferation. This fusion protein is the result of Abelson Murine Leukemia viral oncogene homolog 1 (ABL1) translocating within the Breakpoint Cluster Region (BCR) gene on chromosome 22 and is necessary for Chronic Myeloid Leukemia (CML) pathogenesis.
Growth factor receptor-bound protein 2 (GRB2, UniProt P62993). Isoform GRB3-3 does not bind to phosphorylated epidermal growth factor receptor (EGFR) but inhibits EGF-induced transactivation of a RAS-responsive element. Isoform GRB3-3 acts as a dominant negative protein over GRB2 and by suppressing proliferative signals, may trigger active programmed cell death
GRB2-associated-binding protein 2 (GAB2, UniProt Q9UQC2). Adapter protein which acts downstream of several membrane receptors including cytokine, antigen, hormone, cell matrix and growth factor receptors to regulate multiple signaling pathways. Regulates osteoclast differentiation mediating the TNFRSF11A/RANK signaling. In allergic response, it plays a role in mast cells activation and degranulation through PI-3-kinase regulation. Also involved in the regulation of cell proliferation and hematopoiesis.
Son of sevenless homolog 1 (SOS1, UniProt Q07889). Promotes the exchange of Ras-bound GDP by GTP